Curated chemical-gene interactions, Comparative Toxicogenomics Database
Organism: Homo sapiens

The compound results in decreased activity of protein:
- NQO1, NQO2 (PMID 29281794)
- ABCB4 (PMID 28437613)
- ACHE (PMID 2606156)
- BCHE (PMID 18656440)
- CES2 (PMID 23123248)
- CYP3A4 (PMID 39023798)
- KCNH2 (PMID 24052561)

The compound results in increased expression of protein:
- CDKN1A, DDIT3 (PMID 27358234)

The compound analog results in decreased activity of protein:
- CES1 (PMID 12725862)

The compound binds to protein:
- CES1 (PMID 12725862)

Interactions in context:
- ALB protein affects the reaction [the compound results in decreased activity of ACHE protein] (PMID 26902639)
- the compound affects the reaction [muscarinic toxin 7 binds to CHRM1 protein] (PMID 16439611)
- the compound promotes the reaction [Acetylcholine affects the activity of [CHRNA4 protein binds to CHRNB2 protein]] (PMID 15733544)
- the compound inhibits the reaction [Tetrachlorodibenzodioxin results in increased activity of CYP1A1 protein] (PMID 18493746)
- Chloroquine inhibits the reaction [CYP1A2 protein results in increased metabolism of the compound] (PMID 7946932)
- Cimetidine inhibits the reaction [CYP1A2 protein results in increased metabolism of the compound] (PMID 7946932)
- CYP1A2 protein results in increased metabolism of the compound (PMID 7946932)
- Enoxacin inhibits the reaction [CYP1A2 protein results in increased metabolism of the compound] (PMID 7946932)
- NADP promotes the reaction [Cimetidine inhibits the reaction [CYP1A2 protein results in increased metabolism of the compound]] (PMID 7946932)
- NADP promotes the reaction [Enoxacin inhibits the reaction [CYP1A2 protein results in increased metabolism of the compound]] (PMID 7946932)
- the compound inhibits the reaction [Tetrachlorodibenzodioxin results in increased activity of CYP1A2 protein] (PMID 18493746)
- CYP3A4 protein results in increased susceptibility to the compound (PMID 21540358)
- the compound inhibits the reaction [NQO1 protein results in increased reduction of 2,6-Dichloroindophenol] (PMID 29281794)
- the compound inhibits the reaction [NQO2 protein results in increased reduction of 2,6-Dichloroindophenol] (PMID 29281794)
- the compound inhibits the reaction [NQO2 protein results in increased reduction of amodiaquine quinoneimine] (PMID 29281794)
- the compound inhibits the reaction [NQO2 protein results in increased reduction of N-acetyl-4-benzoquinoneimine] (PMID 29281794)
- the compound inhibits the reaction [NQO2 protein results in increased reduction of thiazolyl blue] (PMID 29281794)
- the compound inhibits the reaction [SLC22A2 protein polymorphism results in increased uptake of 4-(4-dimethylaminostyryl)-1-methylpyridinium] (PMID 21599003)
- the compound inhibits the reaction [SLC22A2 protein results in increased uptake of 4-(4-dimethylaminostyryl)-1-methylpyridinium] (PMID 21599003)
- the compound inhibits the reaction [SLC47A1 protein results in increased uptake of 1-Methyl-4-phenylpyridinium] (PMID 22419765)
- the compound inhibits the reaction [SLC47A1 protein results in increased uptake of 4-(4-dimethylaminostyryl)-1-methylpyridinium] (PMID 21599003)
- the compound inhibits the reaction [SLC47A2 protein results in increased uptake of 1-Methyl-4-phenylpyridinium] (PMID 22419765)

Effects on cell and tissue processes:
- the compound affects calcium ion homeostasis, in Hepatocytes, Cells, Cultured (PMID 30426164)
- the compound affects glutathione biosynthetic process, in Hepatocytes, Cells, Cultured (PMID 30426164)
- the compound affects lipid biosynthetic process, in Hepatocytes, Cells, Cultured (PMID 30426164)
- [1,3-cyclohexanedione analog results in increased negative regulation of monooxygenase activity] which results in decreased oxidation of the compound, in Microsomes, Liver (PMID 28726718)
- [[1,3-cyclohexanedione analog results in increased negative regulation of monooxygenase activity] which results in decreased oxidation of the compound] which results in decreased chemical synthesis of velnacrine, in Microsomes, Liver (PMID 28726718)
- [[Acetylcysteine co-treated with N(alpha)-acetyllysine] results in increased negative regulation of monooxygenase activity] which results in decreased oxidation of the compound, in Microsomes, Liver (PMID 28726718)
- [[[Acetylcysteine co-treated with N(alpha)-acetyllysine] results in increased negative regulation of monooxygenase activity] which results in decreased oxidation of the compound] which results in decreased chemical synthesis of velnacrine, in Microsomes, Liver (PMID 28726718)
- [Acetylcysteine results in increased negative regulation of monooxygenase activity] which results in decreased oxidation of the compound, in Microsomes, Liver (PMID 28726718)
- [[Acetylcysteine results in increased negative regulation of monooxygenase activity] which results in decreased oxidation of the compound] which results in decreased chemical synthesis of velnacrine, in Microsomes, Liver (PMID 28726718)
- [Ascorbic Acid results in increased negative regulation of monooxygenase activity] which results in decreased oxidation of the compound, in Microsomes, Liver (PMID 28726718)
- [[Ascorbic Acid results in increased negative regulation of monooxygenase activity] which results in decreased oxidation of the compound] which results in decreased chemical synthesis of velnacrine, in Microsomes, Liver (PMID 28726718)
- [Dithiothreitol results in increased negative regulation of monooxygenase activity] which results in decreased oxidation of the compound, in Microsomes, Liver (PMID 28726718)
- [Ethylmaleimide results in increased negative regulation of monooxygenase activity] which results in decreased oxidation of the compound, in Microsomes, Liver (PMID 28726718)
- [[Ethylmaleimide results in increased negative regulation of monooxygenase activity] which results in decreased oxidation of the compound] which results in decreased chemical synthesis of velnacrine, in Microsomes, Liver (PMID 28726718)
- [Mercaptoethanol results in increased negative regulation of monooxygenase activity] which results in decreased oxidation of the compound, in Microsomes, Liver (PMID 28726718)
- [[Mercaptoethanol results in increased negative regulation of monooxygenase activity] which results in decreased oxidation of the compound] which results in decreased chemical synthesis of velnacrine, in Microsomes, Liver (PMID 28726718)
- [N-methylmaleimide results in increased negative regulation of monooxygenase activity] which results in decreased oxidation of the compound, in Microsomes, Liver (PMID 28726718)
- [[N-methylmaleimide results in increased negative regulation of monooxygenase activity] which results in decreased oxidation of the compound] which results in decreased chemical synthesis of velnacrine, in Microsomes, Liver (PMID 28726718)
- [tris(2-carboxyethyl)phosphine results in increased negative regulation of monooxygenase activity] which results in decreased oxidation of the compound, in Microsomes, Liver (PMID 28726718)
- [[tris(2-carboxyethyl)phosphine results in increased negative regulation of monooxygenase activity] which results in decreased oxidation of the compound] which results in decreased chemical synthesis of velnacrine, in Microsomes, Liver (PMID 28726718)
- the compound affects phospholipid biosynthetic process, in Hepatocytes, Cells, Cultured (PMID 30426164)
- [[Dithiothreitol results in increased positive regulation of monooxygenase activity] which results in increased oxidation of the compound] which results in increased chemical synthesis of velnacrine, in Microsomes, Liver (PMID 28726718)
- [morpholine results in increased positive regulation of monooxygenase activity] which results in increased oxidation of the compound, in Microsomes, Liver (PMID 28726718)
- [[morpholine results in increased positive regulation of monooxygenase activity] which results in increased oxidation of the compound] which results in increased chemical synthesis of velnacrine, in Microsomes, Liver (PMID 28726718)
- [N-methylpiperidine results in increased positive regulation of monooxygenase activity] which results in increased oxidation of the compound, in Microsomes, Liver (PMID 28726718)
- [[N-methylpiperidine results in increased positive regulation of monooxygenase activity] which results in increased oxidation of the compound] which results in increased chemical synthesis of velnacrine, in Microsomes, Liver (PMID 28726718)
- the compound affects reactive oxygen species biosynthetic process, in Hepatocytes, Cells, Cultured (PMID 30426164)
- the compound affects superoxide anion generation, in Hepatocytes, Cells, Cultured, Mitochondria (PMID 30426164)

Compound: Tacrine (MeSH D013619)
